Reaction: 3 H(+) + (10E,12Z)-hexadeca-10,12-dienoate + 2 NADPH = bombykol + 2 NADP(+) + H2O
Mass and charge balanced.

The same reaction in each source database:
- MetaCyc: (10E,12Z)-hexadeca-10,12-dienoate + 2 NADPH + 3 H+ => bombykol + 2 NADP+ + H2O
- ModelSEED: 2 NADPH + 3 H+ + (10E,12Z)-10,12-hexadecadienoate = H2O + 2 NADP + Bombykol

Names: (10E,12Z)-10,12-hexadecadienoate reductase
EC numbers: 1.2.1
Source identifiers: MetaCyc RXN-15114, ModelSEED rxn48279
MetaNetX MNXR119150
